Nodes with the highest relative betweenness centrality (in orange) and their interacting partners (blue) in the pancreatic cancer pathway
KEGGgraph: a graph approach to KEGG PATHWAY in R and bioconductor. Jitao David Zhang, et al. Bioinformatics. 2009 Jun 1;25(11):1470-1471. PMC2682514, F1

Nodes with the highest relative betweenness centrality (in orange) and their interacting partners (blue) in the pancreatic cancer pathway. Relative betweenness centrality estimates the relative importance or role in global network organization.

Candidate Homo sapiens genes, from OCR of the figure and alias matching: GRB2, EGFR, TP53
